Text mining of the figure suggests these Homo sapiens genes: ADCY2, ADCY3, ADCY5, ADCY6, ADCY8, ADCY9, ADCY10, ADCY4, ADCY1, ADCY7, NEUROG1, PRKACG, PRKAR1A, PRKAR2A, PRKAR2B, PRKACA, PRKACB, PRKAR1B, PDE1A, PDE2A, PDE4A, PDE4D, PDE8A, PDE6B, PDE8B, PDE1C, PDE3A, PDE3B, PDE4B, PDE4C, PDE6A, PDE6C, PDE7A, PDE9A, PDE1B, PDE10A, PDE7B, PDE11A

Caption: Figure.
Paper: Subcellular Organization of the cAMP Signaling Pathway. Manuela Zaccolo, et al. Pharmacol Rev. 2021 Jan;73(1):278-309. PMC7770493
Pathway figure: Subcellular Organization of the cAMP Signaling Pathway
